Synaptotagmin-6 (gene SYT6, UniProt Q5T7P8, HMDBP08033, locus 1p13.2); also called Synaptotagmin VI, SytVI

Organism: Homo sapiens
Location: Cytoplasmic vesicle; Single-pass membrane protein; secretory vesicle; synaptic vesicle membrane
General function: Involved in transporter activity
Specific function: May be involved in Ca(2+)-dependent exocytosis of secretory vesicles through Ca(2+) and phospholipid binding to the C2 domain or may serve as Ca(2+) sensors in the process of vesicular trafficking and exocytosis
Domains: C2 (PF00168)

Associated metabolites
Calcium

Gene Ontology
Component: cell part; organelle; membrane; vesicle; cytoplasmic vesicle; cytoplasmic membrane-bounded vesicle; coated vesicle; clathrin-coated vesicle; synaptic vesicle
Function: transporter activity
Process: establishment of localization; transport

References
PMID 14702039, PMID 16710414